Reaction catalysed:
- N(6)-methyl-L-lysine + O2 + H2O = L-lysine + formaldehyde + H2O2
Rhea reactions: N(6)-methyl-L-lysine + O2 + H2O = L-lysine + formaldehyde + H2O2 (RHEA:23200)

This is EC 1.5.3.4, N(6)-methyl-lysine oxidase.
Other names: epsilon-alkyllysinase; epsilon-N-methyllysine demethylase; N(6)-methyllysine oxidase
Class: Oxidoreductases (EC 1.-.-.-) > Acting on the CH-NH group of donors (EC 1.5.-.-) > With oxygen as acceptor (EC 1.5.3.-)
